Apoatropine
KEGG compound C10843

[Properties]
- Formula: C17H21NO2
- Exact mass: 271.1572
- Mol weight: 271.35

[Classification]
- Phytochemical compounds > Alkaloids > Alkaloids derived from ornithine > Tropane alkaloids

[Cross-references]
- CAS: 500-55-0
- PubChem: 13026
- KNApSAcK: C00002275
- NIKKAJI: J12.242D
